Latanoprost
Homo sapiens, Comparative Toxicogenomics Database, MeSH D000077338

Latanoprost results in decreased activity of protein:
- ABCB11 (PMID 23956101)
